Pathway: phosphatidylethanolamine biosynthesis
Organism: Aliivibrio fischeri (strain MJ11) (Vibrio fischeri)

Class: Phospholipid metabolism

Sub-pathway: phosphatidylethanolamine from CDP-diacylglycerol
Step 2 of 2: Phosphatidylserine decarboxylase proenzyme, gene psd (VFMJ11_2453), UniProt B5FBS2, EC 4.1.1.65
  a 1,2-diacyl-sn-glycero-3-phospho-L-serine + H(+) = a 1,2-diacyl-sn-glycero-3-phosphoethanolamine + CO2 [RHEA:20828]
  Cofactors: pyruvate
  Location: Cell membrane; Peripheral membrane protein
  Evidence for the pathway: by sequence model
